Operon: gerKA to gerKB operon
Species: Bacillus subtilis 168
Database: SubtiWiki

Genes in order:
1. gerKA (BSU_03700): part of the putative nutrient-gated GerKA-GerKB-GerKC ion channel
2. gerKC (BSU_03710): part of the putative nutrient-gated GerKA-GerKB-GerKC ion channel
3. gerKB (BSU_03720): part of the putative nutrient-gated GerKA-GerKB-GerKC ion channel

Sigma factor: sigG
Repressed by: spoVT
